2,4,5-Trichlorophenoxyacetic acid + Oxygen + NADH + H+ <=> 2,4,5-Trichlorophenol + Glyoxylate + NAD+ + H2O
KEGG reaction R05418

## Equation
2,4,5-Trichlorophenoxyacetic acid + Oxygen + NADH + H+ <=> 2,4,5-Trichlorophenol + Glyoxylate + NAD+ + H2O

## Compounds
  H2O (C00001, H2O)
  NAD+ (C00003, C21H28N7O14P2)
  NADH (C00004, C21H29N7O14P2)
  Oxygen (C00007, O2)
  Glyoxylate (C00048, C2H2O3)
  H+ (C00080, H)
  2,4,5-Trichlorophenoxyacetic acid (C07100, C8H5Cl3O3)
  2,4,5-Trichlorophenol (C07101, C6H3Cl3O)

## Substrate-product pairs
  NAD+ / NADH (RC00001)
  Glyoxylate / 2,4,5-Trichlorophenoxyacetic acid (RC01371)
  2,4,5-Trichlorophenoxyacetic acid / 2,4,5-Trichlorophenol (RC01372)

## Pathways
  Chlorocyclohexane and chlorobenzene degradation (map00361)
  Metabolic pathways (map01100)
  Microbial metabolism in diverse environments (map01120)

## Enzymes
  (EC 1.14.13.-)

## Orthologs
  2,4,5-trichlorophenoxyacetic acid oxygenase 1 (tftA, K15243)
  2,4,5-trichlorophenoxyacetic acid oxygenase 2 (tftB, K15244)

## Comment
  2,4,5-trichlorophenoxyacetic acid oxygenase
